Pathway figure: AHR is a master regulator of diverse pathways in endogenous metabolism
Paper: AHR is a master regulator of diverse pathways in endogenous metabolism. Jeffry C. Granados, et al. Sci Rep. 2022;12:16625. PMC9534852, F6

Caption: Metabolic reconstructions combining transcriptomic data with serum metabolomics data reveal roles for AHR in cellular and subcellular processes. (A) Schematic describing integration of multi-omics data through metabolic reconstruction. Serum metabolomics from the knockout mice and transcriptomic data from two different experiments (Ahr−/− liver and AHR knockdown MCF7 cells) were combined using Recon3D to develop distinct genome scale metabolic reconstructions for the Ahr−/− and Ahr+/+ mice. These models were then compared to determine the number of differentially active reactions. (B) Functional pathway analysis of metabolic alterations in AHR wildtype versus knockout in mouse liver. Nitrogen handling was noted to be a prominent metabolic process involved in the enzymatic reaction fluxes that were increased in knockout relative to wildtype conditions. Two pathways consisting of reactions that were differentially active based on flux simulations are depicted. The top pathway is dependent on transfer of ortho- and pyro-phosphate. The lower pathway involves NAD/NADH cofactors and CoA. Reactions are provided in Supplemental Table . Metabolite abbreviations: ura: uracil, acald: acetaldehyde, uri: uridine, duri: deoxyuridine, ptr: putrescine, 4aabutn: 4-acetamidobutanoate, Pi: orthophosphate, PPi: pyrophosphate, CoA: coenzyme A. (C) Functional pathway analysis of metabolic alterations in AHR wildtype versus knockout. Selected, representative reactions highlighting the organelle-specific pathways with predicted increased fluxes in AHR knockdown. Peroxisomal fatty acid oxidation with associated generation of hydrogen peroxide (and reduction by catalase) was increased for multiple fatty acids. Degradation of multiple amino acids, including tryptophan, converge on the increased production of multiple organic acids. Increased mitochondrial elimination pathways include glutaryl-CoA that is ultimately converted to 3-hydroxybutyrylcarnitine before being transported out of the cell. Most biosynthetic and degradation reactions deplete the NADPH and NADH cofactor pools, however, some of the mitochondrial processes recharge the FADH2 and Q102 pools. Reactions are provided in Supplemental Table . Metabolite abbreviations (black text): L-tyr: L tyrosine, L-ser: L-serine, L-met: L-methionine, L-cys: L-cystine, L-trp: L-tryptophan, L-lys: L-lysine, pmt-CoA: palmitoyl-Coenzyme A, ac-CoA: acetyl-Coenzyme A, orn: ornithine, Lkynr: L-kynurenine, glutCoA: glutaryl-Coenzyme A, hexdi-CoA: Hexadecanedioyl-Coenzyme A, 5mthf: 5-methyl tetrahydrofolate, 2oxoadp: 2-oxoadipate, 3bcrn: 3-hydroxybutyrylcarnitine, 3hadpac: 3-hydroxyadipate, 4aabutn: 4-acetamidobutanoate, 3hexdcrn: 3-hydroxyhexadecanoylcarnitine, fadh2: flavin adenine dinucleotide (reduced), fad:, flavin adenine dinucleotide (oxidized), q10h2: Ubiquinol-10, q10: Ubiquinone-10, 2obut: 2- oxobutanoate, h2o2: hydrogen peroxide. Abbreviations for metabolites and reactions use nomenclature from the BiGG database (http://bigg.ucsd.edu/).
